Class: catalytic receptor

Ligands:
1. Endogenous: lymphotoxin-α [LTA] (non-selective; human)
2. Endogenous: tumour necrosis factor membrane form [TNF] (non-selective; human)
3. Endogenous: tumour necrosis factor shed form [TNF] (non-selective; human)

Rank order of potency: TRADD (Human)

Target: tumor necrosis factor receptor 1
Family: Tumour necrosis factor (TNF) receptor family
Genes: human TNFRSF1A; mouse Tnfrsf1a; rat Tnfrsf1a